MNXR168397: reaction in the MetaNetX namespace

Reaction: L-glutaminyl-[protein] (MNXM1089968) + an alkylamine (MNXM730112) = N(5)-alkyl-L-glutaminyl-[protein] (MNXM1090202) + NH4(+) (MNXM729302)
Not balanced or not checked.

The same reaction in each source database:
- Rhea 43768: an alkylamine + L-glutaminyl-[protein] = N(5)-alkyl-L-glutaminyl-[protein] + NH4(+)
